Curated chemical-gene interactions, Comparative Toxicogenomics Database
Organism: Luidia clathrata

The compound results in increased expression of protein:
- CYP1A (PMID 16125238)

Interactions in context:
- [Polychlorinated Dibenzodioxins co-treated with the compound] results in increased expression of CYP1A protein (PMID 16125238)

Compound: Dibenzofurans, Polychlorinated (MeSH D000072338)
